SynGO synapse annotation of Kcna1
GO-CAM causal activity model. Organism: Rattus norvegicus.
Rationale: Expression of channels in Mouse L-cells (fybroblasts). rule: NAS_MFCC-BP rationale: Protein has voltage-gated ion channel activity and is localized in teh presynaptic membrane (show with high-resolution technique). The inference to term 'voltage-gated ion channel activity involved in regulation of presynaptic membrane potential (GO:0099508)' is trivial and non-controversial. Pinf_CC: [P10499] SyNGO ID 180 (PMID:14614103, confocal). Experimental description: p.1667: he primary channel chosen for this work was originally cloned from rat brain as RCKl (Baumann et al., 1988) and RBKl (Christie et al., 1989) and from rat aorta as RKl (Roberds and Tamkun, 1991). Under the universal nomenclature (Chandy,1991) this channel is defined as Kvl.1 since it is homologous to the Drosophila Shaker family of K+ channels
Gene products: Kcna1

Annotated activities:
1. voltage-gated monoatomic ion channel activity involved in regulation of postsynaptic membrane potential, enabled by Kcna1 [author statement without traceable support, cell-based assay, over expression analysis, patch-clamp recording: PMID 8126562]